Kinetic measurements of one enzymatic reaction
Escherichia coli: citrate synthase (unknown stereospecificity) (EC 2.3.3.16), gltA (P0ABH7). Source: Chimeric allosteric citrate synthases: construction and properties of citrate synthases containing domains from two different enzymes (PMID 1524432).
  - forward direction

Reaction: NADH + Citrate synthase <-> Enzyme-inhibitor complex (SABIO-RK)